Organism: Bacteroides fragilis (strain ATCC 25285 / DSM 2151 / CCUG 4856 / JCM 11019 / LMG 10263 / NCTC 9343 / Onslow / VPI 2553 / EN-2)

Sub-pathway: S-adenosyl-L-methionine from L-methionine
Step 1 of 1: S-adenosylmethionine synthase, gene metK (BF0072), UniProt Q5LJ26, EC 2.5.1.6
  L-methionine + ATP + H2O = S-adenosyl-L-methionine + phosphate + diphosphate [RHEA:21080]
  Cofactors: Mg(2+), K(+)
  Location: Cytoplasm
  Function: Catalyzes the formation of S-adenosylmethionine (AdoMet) from methionine and ATP. The overall synthetic reaction is composed of two sequential steps, AdoMet formation and the subsequent tripolyphosphate hydrolysis which occurs prior to release of AdoMet from the enzyme.
  Evidence for the pathway: by sequence model

Pathway: S-adenosyl-L-methionine biosynthesis (amino-acid biosynthesis) in Bacteroides fragilis (strain ATCC 25285 / DSM 2151 / CCUG 4856 / JCM 11019 / LMG 10263 / NCTC 9343 / Onslow / VPI 2553 / EN-2).
